PCAF complex
Homo sapiens, CORUM

PCAF is a complex consisting of more than 20 different proteins. Several proteins have not been characterized in this study.

Synonyms: PCAF histone acetylase-associated complex
Functions: nucleus; DNA topological change; DNA-templated transcription; regulation of DNA-templated transcription; protein acetylation; chromosome organization; regulation of RNA biosynthetic process
Cell line: HeLa cells
Purification: affinity chromatography technology; anti bait coimmunoprecipitation
Reference: PMID 9674425

Subunits (10):
- TAF12 (TATA-box binding protein associated factor 12): Transcription initiation factor TFIID subunit 12
- SUPT3H (SPT3 homolog, SAGA and STAGA complex component): Transcription initiation protein SPT3 homolog
- KAT2B (lysine acetyltransferase 2B): Histone acetyltransferase KAT2B
- TADA3 (transcriptional adaptor 3): Transcriptional adapter 3
- TAF5L (TATA-box binding protein associated factor 5 like): TAF5-like RNA polymerase II p300/CBP-associated factor-associated factor 65 kDa subunit 5L
- TADA2A (transcriptional adaptor 2A): Transcriptional adapter 2-alpha
- TAF9 (TATA-box binding protein associated factor 9): Transcription initiation factor TFIID subunit 9
- TAF6L (TATA-box binding protein associated factor 6 like): TAF6-like RNA polymerase II p300/CBP-associated factor-associated factor 65 kDa subunit 6L
- TAF10 (TATA-box binding protein associated factor 10): Transcription initiation factor TFIID subunit 10
- TRRAP (transformation/transcription domain associated protein): Transformation/transcription domain-associated protein
